3-dehydroquinate dehydratase (gene AROQ, UniProt B4RCS3, HMDBP12965); also called 3-dehydroquinase, Type II DHQase

Organism: Phenylobacterium zucineum HLK1
EC: 4.2.1.10
Specific function: Catalyzes a trans-dehydration via an enolate intermediate.
Domains: DHquinase_II (PF01220)

Associated metabolites
D-Erythrose

Pathways
Biosynthesis of amino acids (map01230); Biosynthesis of secondary metabolites (map01110); chorismate biosynthesis; Phenylalanine, tyrosine and tryptophan biosynthesis (map00400)

Gene Ontology
Biological process: cellular amino acid biosynthetic process; aromatic amino acid family biosynthetic process; chorismate biosynthetic process
Molecular function: 3-dehydroquinate dehydratase activity

References
PMID 18700039